L-arginine degradation VIII (arginine oxidase pathway)

Source: MetaCyc pathway diagram

Identifier: ARGDEG-IV-PWY

Processes:
1. arg + H2O + O2 => 5-guanidino-2-oxopentanoate + ammonium + hydrogen peroxide
   catalysed by: arginine oxidase; L-arginine oxidase (needs or is activated by FAD) (inhibited by hydrazine, Zn2+, semicarbazide, phenylhydrazine, Fe2+, Cu2+)
2. 5-guanidino-2-oxopentanoate + H+ => 4-guanidinobutyraldehyde + CO2
   catalysed by: 2-oxoarginine decarboxylase (needs or is activated by thiamine diphosphate, Mn2+) (inhibited by δ-guanidinovalerate, ε-guanidinocaproate); AruI
3. 4-guanidinobutyraldehyde + H2O + NAD+ => NADH + 2 H+ + 4-guanidinobutanoate
   catalysed by: KauB; guanidinobutyraldehyde dehydrogenase / aminobutyraldehyde dehydrogenase
4. 4-guanidinobutanoate + H2O => urea + 4-aminobutanoate
   catalysed by: GbuA; 2-ketoarginine ureohydrolase / guanidinobutyrase (needs or is activated by Zn2+) (inhibited by thioglycolate); guanidinobutyrate amidinohydrolase; Gbh (needs or is activated by Zn2+) (inhibited by thioglycolate, 5-aminopentanoate); guanidinobutyrase
